procyanidin
Homo sapiens, Comparative Toxicogenomics Database, MeSH C017674

Procyanidin results in decreased phosphorylation of protein:
- CDK1, FOXO1, TP53 (PMID 15827326)

Interactions in context:
- procyanidin results in decreased phosphorylation of and results in decreased expression of RB1 protein (PMID 15827326)
